Curated chemical-gene interactions, Comparative Toxicogenomics Database
Organism: Danio rerio

The compound results in increased expression of mRNA:
- cxcl8b.1, ifng1, il1b, il6, irf4a, irf5, irf8, myd88, rela, tlr4al, tnfa (PMID 30517881)
- abat, casp3a, epha4a, gfap, glud1a, glula, hoxb1a, neurog1, slc6a3 (PMID 31541821)

The compound results in decreased expression of mRNA:
- bcl2a, gabra1, gad1b, glsa, gria2b, grin1b, slc6a1b, syn2a (PMID 31541821)
- csf1a, hdac1, il10, irf3, tgfb1a, ticam1 (PMID 30517881)

The compound results in decreased expression of protein:
- ache, cat (PMID 31541821)

The compound results in increased expression of protein:
- myd88, rela (PMID 30517881)

The compound results in decreased activity of protein:
- ache (PMID 30517881)

The compound results in increased activity of protein:
- cat (PMID 30517881)

Interactions in context:
- TLR4AL protein affects the reaction [the compound results in decreased expression of CSF1A mRNA] (PMID 30517881)
- TLR4AL protein affects the reaction [the compound results in increased expression of CXCL8B.1 mRNA] (PMID 30517881)
- TLR4AL protein affects the reaction [the compound results in increased expression of IFNG1 mRNA] (PMID 30517881)
- TLR4AL protein affects the reaction [the compound results in increased expression of IL1B mRNA] (PMID 30517881)
- TLR4AL protein affects the reaction [the compound results in increased expression of IL6 mRNA] (PMID 30517881)
- TLR4AL protein affects the reaction [the compound results in increased expression of TNFA mRNA] (PMID 30517881)
- TLR4AL protein affects the susceptibility to the compound (PMID 30517881)

Effects on cell and tissue processes:
- the compound results in increased apoptotic process, in Embryo, Nonmammalian (PMID 30517881)
- the compound affects bone development, in Embryo, Nonmammalian, Spine (PMID 30517881)
- the compound results in decreased brain morphogenesis, in Embryo, Nonmammalian, Brain (PMID 31541821)
- the compound affects embryo development, in Embryo, Nonmammalian (PMID 30517881)
- the compound affects embryo development, in Embryo, Nonmammalian, Spine (PMID 30517881)
- the compound results in increased histone H3 acetylation, in Embryo, Nonmammalian (PMID 30517881)
- the compound affects lipid catabolic process, in Embryo, Nonmammalian (PMID 30517881)
- [the compound affects lipid catabolic process] which results in increased abundance of Malondialdehyde, in Embryo, Nonmammalian (PMID 30517881)
- the compound results in increased lipid oxidation, in Embryo, Nonmammalian (PMID 31541821)
- [the compound results in increased lipid oxidation] which results in increased abundance of Malondialdehyde, in Embryo, Nonmammalian (PMID 31541821)
- Carbachol inhibits the reaction [the compound results in decreased locomotion involved in locomotory behavior], in Embryo, Nonmammalian (PMID 30517881)
- the compound results in decreased locomotion involved in locomotory behavior, in Embryo, Nonmammalian (PMID 30517881)
- the compound affects macrophage differentiation, in Embryo, Nonmammalian, Macrophages (PMID 30517881)
- [the compound results in decreased reflex] which results in decreased motor behavior, in Embryo, Nonmammalian, Tail (PMID 31541821)
- the compound results in increased negative regulation of angiogenesis, in Embryo, Nonmammalian, Head (PMID 31541821)
- the compound results in increased negative regulation of angiogenesis, in Embryo, Nonmammalian, Tail (PMID 31541821)
- the compound results in increased negative regulation of ATPase-coupled calcium transmembrane transporter activity, in Embryo, Nonmammalian (PMID 31541821)
- the compound results in increased negative regulation of neuroblast proliferation, in Embryo, Nonmammalian, Brain (PMID 31541821)
- the compound results in increased negative regulation of P-type sodium:potassium-exchanging transporter activity, in Embryo, Nonmammalian (PMID 31541821)
- the compound results in decreased neural crest cell migration, in Embryo, Nonmammalian, Neural Plate (PMID 31541821)
- the compound affects neutrophil homeostasis, in Embryo, Nonmammalian, Tail, Hematopoietic System (PMID 30517881)
- the compound results in increased positive regulation of apoptotic process, in Embryo, Nonmammalian, Head (PMID 31541821)
- the compound results in increased positive regulation of apoptotic process, in Embryo, Nonmammalian, Tail (PMID 31541821)
- the compound results in increased positive regulation of chromosome condensation, in Embryo, Nonmammalian, Brain (PMID 31541821)
- the compound results in increased positive regulation of reactive oxygen species biosynthetic process, in Embryo, Nonmammalian (PMID 31541821)
- the compound results in increased positive regulation of superoxide dismutase activity, in Embryo, Nonmammalian (PMID 31541821)
- the compound affects reactive oxygen species metabolic process, in Embryo, Nonmammalian (PMID 30517881)
- [the compound affects reactive oxygen species metabolic process] which results in increased abundance of Reactive Oxygen Species, in Embryo, Nonmammalian (PMID 30517881)
- the compound results in decreased reflex, in Embryo, Nonmammalian, Tail (PMID 31541821)
- the compound affects regulation of heart rate, in Embryo, Nonmammalian, Heart (PMID 30517881)
- the compound results in increased succinate dehydrogenase activity, in Embryo, Nonmammalian (PMID 30517881)
- the compound results in decreased swimming behavior, in Embryo, Nonmammalian, Neural Plate (PMID 31541821)
- the compound results in decreased ventricular system development, in Embryo, Nonmammalian, Cerebral Ventricles (PMID 31541821)

Compound: clethodim (MeSH C441919)
